Organism: Marinomonas sp. (strain MWYL1)

Sub-pathway: L-arginine from L-ornithine and carbamoyl phosphate
Step 2 of 3: Argininosuccinate synthase, gene argG (Mmwyl1_1533), UniProt A6VVI2, EC 6.3.4.5
  L-citrulline + L-aspartate + ATP = 2-(N(omega)-L-arginino)succinate + AMP + diphosphate + H(+) [RHEA:10932]
  Location: Cytoplasm
  Evidence for the pathway: by sequence model

Sub-pathway: N(2)-acetyl-L-ornithine from L-glutamate
Step 2 of 4: Acetylglutamate kinase, gene argB (Mmwyl1_0621), UniProt A6VSX6, EC 2.7.2.8
  N-acetyl-L-glutamate + ATP = N-acetyl-L-glutamyl 5-phosphate + ADP [RHEA:14629]
  Location: Cytoplasm
  Evidence for the pathway: by sequence model

Pathway: L-arginine biosynthesis (amino-acid biosynthesis) in Marinomonas sp. (strain MWYL1).
